Automatic matches of the figure's words to Homo sapiens gene names (unchecked): ATR, ATRIP, SETX, RNH1, DHX9, RIF1, AQR, BMI1, RNF2, FANCD2, TOP1, MCM3, MCM5, MCM4, MCM7, MCM6, MCM2, RAD51, MRE11, DNA2, EXO1, POLN, POLK, BLM, BRCA2

Caption: Resolution of replication stress. Impediments to replication fork progression lead to the generation of extended ssDNA tracts that initiate replication stress response. Recognition of ssDNA tracts by RPA serves as a signaling platform to trigger the ATR-CHK1 pathway (a). Once activated, this pathway triggers cell cycle arrest by inhibiting late origin firing. At the same time, activated CHK2 kinase acts through downstream effectors to promote processes crucial to restarting the stalled replication and preventing fork collapse, such as elevated dNTP production, DNA repair and nuclease activities. Lower illustrations show schematic representations of how replication stress may be resolved by indicated key factors; resolution of UV damage (b) and TRCs (c) are depicted
Paper: Histone dynamics during DNA replication stress. Chia-Ling Hsu, et al. J Biomed Sci. 2021;28:48. PMC8214274, F2
Pathway figure: Histone dynamics during DNA replication stress
